# Beroterkib (USAN)
KEGG drug D12865
Also called: Beroterkib hydrate

Properties:
* Formula: C29H31ClFN5O5. H2O
* Exact mass: 601.2103
* Mol weight: 602.05

Efficacy:
* Antineoplastic, Extracellular signal-regulated kinase inhibitor

Targets:
* ERK

Pathways of the targets:
* MAPK signaling pathway (hsa04010)
* Ras signaling pathway (hsa04014)
* Pathways in cancer (hsa05200)

Classification:
* Target-based classification of drugs > Protein kinases > Serine/threonine kinases > CMGC group > ERK

Cross-references:
* CAS: 2696306-32-6
* PubChem: 497621278
